Organism: Homo sapiens

Complexes listed under this subunit:
[this subunit] x4 [PDB; PDB:1tpk, PDB:1pml, PDB:1bda, PDB:1a5h]

Subunit: PLAT